Text mining of the figure suggests these Homo sapiens genes: ASCL1, PTEN, GC, APC, EGF, PGC, SHH

Caption: Regulation of neural precursor plasticity within the classical neurogenic zones. Schematic illustration of example factors and manipulations known to regulate cell genesis in the adult subgranular zone (SGZ) (A) and subventricular zone (SVZ) (B). Numbers denote examples known to affect lineage decisions at the stage indicated in the figure. (A) Stem-cell loss occurs when their proliferation is highly induced, such as through Notch and FoxO deletion (1) (; ; ; ), or in aged mice (2) (; ; ). Mobilization of quiescent radial glia-like cells (RGLs) occurs during voluntary running (3) (; ); brain injury, such as injection of the antimitotic drug Ara-C () (4) or seizure-inducing Kainic acid (5) (; ). Molecular inhibitors of RGL activation include SFRP3 and GABA signaling (6) (; ). Kainic acid-induced seizures activate nonradial progenitor cells (7) (). Increasing Akt signaling or decreasing tonic GABA signaling alters the division mode of RGLs, fostering the symmetric fate (8) (; ). Ectopic expression of Ascl1 changes the fate of intermediate progenitor cells (IPCs) to generate oligodendrocyte progenitor cells (OPCs) (9) () and demyelination injury induces OPC proliferation (10) (; ; ). Stab wound, stroke and ischemic injuries activate astrocytes into reactive astroglia (11) (reviewed in ). (B) In the SVZ excessive activation (1) (; ; ; ) and aging (2) (; ; ) leads to stem-cell loss. Ara-C promotes RGL cell-cycle entry (3) () and stroke injury activates the normally quiescent ependymal cells (4) (; ; ). Infusion of EGF increases production of astroglia and OPCs while reducing proliferation of IPCs (5) (; ). Demyelination injury increases OPC proliferation (6) and doublecortin (DCX)+ neural progenitors to swich fate into OPCs (7) (; ; ; ). Manipulation of the Sonic hedgehog (SHH) signaling pathway can change the fate of a subset of neural progenitors from granule cell (GC) neurons to periglomerular cell (PGC) neurons (8) (). Stab wound, stroke, and ischemic injuries activate astrocytes into reactive astroglia (9) (reviewed in ).
Paper: Diversity of Neural Precursors in the Adult Mammalian Brain. Michael A. Bonaguidi, et al. Cold Spring Harb Perspect Biol. 2016 Apr;8(4):a018838. PMC4817799, Figure 4
Pathway figure: Regulation of neural precursor plasticity within the classical neurogenic zones
